MNXR190930: Carnitine fatty-acyl transferase

Reaction: O-2,6-dimethylheptanoyl-(R)-carnitine + CoA = 2,6-dimethylheptanoyl-CoA + (R)-carnitine
Mass and charge balanced.

The same reaction in each source database:
- BiGG DMHPTCRNCPT1 (Carnitine fatty-acyl transferase): Coenzyme A + 2,6 dimethylheptanoyl carnitine = L-Carnitine + 2,6 dimethylheptanoyl-CoA
- BiGG DMHPTCRNCPT2 (2,6 dimethylheptanoly CoA carnitine transferase): L-Carnitine + 2,6 dimethylheptanoyl-CoA = Coenzyme A + 2,6 dimethylheptanoyl carnitine
- Rhea 45004: 2,6-dimethylheptanoyl-CoA + (R)-carnitine = O-2,6-dimethylheptanoyl-(R)-carnitine + CoA
